iECSE_1348: Transport, Inner Membrane (part 3 of 3)
Organism: Escherichia coli SE11
332 reactions and 246 genes.

221. Phosphatidylethanolamine transport via ABC system (n-C14:0, periplasm) (PE140abcpp)
   ATP [cytosol] + H2O [cytosol] + Phosphatidylethanolamine (ditetradecanoyl, n-C14:0) [cytosol] -> ADP [cytosol] + H+ [cytosol] + Phosphatidylethanolamine (ditetradecanoyl, n-C14:0) [periplasm] + Phosphate [cytosol]
   Genes: ECSE_0973
   MetaNetX MNXR102442

222. NMN permease (periplasm) (NMNPtpp)
   NMN [periplasm] -> NMN [cytosol]
   Genes: ECSE_0804
   Rhea 28485, 28483; MetaNetX MNXR101972

223. L-phenylalanine reversible transport via proton symport (periplasm) (PHEt2rpp)
   H+ [periplasm] + L-Phenylalanine [periplasm] <-> H+ [cytosol] + L-Phenylalanine [cytosol]
   Genes: ECSE_1561 or ECSE_0112 or ECSE_0640
   Rhea 28926, 28923; MetaNetX MNXR102635

224. Phosphatidylglycerophosphate transport via ABC system (n-C12:0, periplasm) (PGP120abcpp)
   ATP [cytosol] + H2O [cytosol] + Phosphatidylglycerophosphate (didodecanoyl, n-C12:0) [cytosol] -> ADP [cytosol] + H+ [cytosol] + Phosphatidylglycerophosphate (didodecanoyl, n-C12:0) [periplasm] + Phosphate [cytosol]
   Genes: ECSE_0973
   MetaNetX MNXR102550

225. NMN transport via NMN glycohydrolase (periplasm) (NMNt7pp), EC 3.2.2.14
   H2O [cytosol] + NMN [periplasm] -> H+ [cytosol] + Nicotinamide [cytosol] + Alpha-D-Ribose 5-phosphate [cytosol]
   MetaNetX MNXR101974

226. Phosphatidylglycerophosphate transport via ABC system (n-C14:0, periplasm) (PGP140abcpp)
   ATP [cytosol] + H2O [cytosol] + Phosphatidylglycerophosphate (ditetradecanoyl, n-C14:0) [cytosol] -> ADP [cytosol] + H+ [cytosol] + Phosphatidylglycerophosphate (ditetradecanoyl, n-C14:0) [periplasm] + Phosphate [cytosol]
   Genes: ECSE_0973
   MetaNetX MNXR102551

227. Phosphatidylglycerophosphate transport via ABC system (n-C14:1, periplasm) (PGP141abcpp)
   ATP [cytosol] + H2O [cytosol] + Phosphatidylglycerophosphate (ditetradec-7-enoyl, n-C14:1) [cytosol] -> ADP [cytosol] + H+ [cytosol] + Phosphatidylglycerophosphate (ditetradec-7-enoyl, n-C14:1) [periplasm] + Phosphate [cytosol]
   Genes: ECSE_0973
   MetaNetX MNXR102552

228. Phosphatidylglycerophosphate transport via ABC system (n-C16:0, periplasm) (PGP160abcpp)
   ATP [cytosol] + H2O [cytosol] + Phosphatidylglycerophosphate (dihexadecanoyl, n-C16:0) [cytosol] -> ADP [cytosol] + H+ [cytosol] + Phosphatidylglycerophosphate (dihexadecanoyl, n-C16:0) [periplasm] + Phosphate [cytosol]
   Genes: ECSE_0973
   MetaNetX MNXR102553

229. Phosphatidylglycerophosphate transport via ABC system (n-C16:1, periplasm) (PGP161abcpp)
   ATP [cytosol] + H2O [cytosol] + Phosphatidylglycerophosphate (dihexadec-9-enoyl, n-C16:1) [cytosol] -> ADP [cytosol] + H+ [cytosol] + Phosphatidylglycerophosphate (dihexadec-9-enoyl, n-C16:1) [periplasm] + Phosphate [cytosol]
   Genes: ECSE_0973
   MetaNetX MNXR102554

230. Phosphatidylglycerophosphate transport via ABC system (n-C18:0, periplasm) (PGP180abcpp)
   ATP [cytosol] + H2O [cytosol] + Phosphatidylglycerophosphate (dioctadecanoyl, n-C18:0) [cytosol] -> ADP [cytosol] + H+ [cytosol] + Phosphatidylglycerophosphate (dioctadecanoyl, n-C18:0) [periplasm] + Phosphate [cytosol]
   Genes: ECSE_0973
   MetaNetX MNXR102555

231. Phosphatidylglycerophosphate transport via ABC system (n-C18:1, periplasm) (PGP181abcpp)
   ATP [cytosol] + H2O [cytosol] + Phosphatidylglycerophosphate (dioctadec-11-enoyl, n-C18:1) [cytosol] -> ADP [cytosol] + H+ [cytosol] + Phosphatidylglycerophosphate (dioctadec-11-enoyl, n-C18:1) [periplasm] + Phosphate [cytosol]
   Genes: ECSE_0973
   MetaNetX MNXR102558

232. Protoheme transport via ABC system (periplasm) (PHEMEabcpp), EC 3.6.3.41
   ATP [cytosol] + H2O [cytosol] + Protoheme [cytosol] -> ADP [cytosol] + H+ [cytosol] + Protoheme [periplasm] + Phosphate [cytosol]
   Genes: ECSE_2469 and ECSE_2468 and ECSE_2467 and ECSE_2466 and ECSE_2465
   Rhea 19261, 19262; MetaNetX MNXR102624

233. Propanal transport via channel (periplasm) (PPALtpp)
   Propanal [cytosol] <-> Propanal [periplasm]
   MetaNetX MNXR103071

234. Na+/Propionate symporter (periplasm) (PPAt4pp)
   Sodium [periplasm] + Propionate (n-C3:0) [periplasm] -> Sodium [cytosol] + Propionate (n-C3:0) [cytosol]
   Genes: ECSE_1078
   MetaNetX MNXR103093

235. Pantothenate sodium symporter (periplasm) (PNTOt4pp)
   Sodium [periplasm] + (R)-Pantothenate [periplasm] -> Sodium [cytosol] + (R)-Pantothenate [cytosol]
   Genes: ECSE_3539
   Rhea 29927, 29930; MetaNetX MNXR103054

236. 3-phenylpropionate transport via proton symport, reversible (periplasm) (PPPNt2rpp)
   H+ [periplasm] + Phenylpropanoate [periplasm] <-> H+ [cytosol] + Phenylpropanoate [cytosol]
   Genes: ECSE_2823
   MetaNetX MNXR103135

237. L-Prolinylglycine (Pro-Gly) transport via ABC system (periplasm) (PROGLYabcpp)
   ATP [cytosol] + H2O [cytosol] + L-Prolinylglycine [periplasm] -> ADP [cytosol] + H+ [cytosol] + Phosphate [cytosol] + L-Prolinylglycine [cytosol]
   Genes: ECSE_3817 and ECSE_3816 and ECSE_3815 and ECSE_3814 and ECSE_3813
   MetaNetX MNXR103190

238. L-proline transport via ABC system (periplasm) (PROabcpp)
   ATP [cytosol] + H2O [cytosol] + L-Proline [periplasm] -> ADP [cytosol] + H+ [cytosol] + Phosphate [cytosol] + L-Proline [cytosol]
   Genes: ECSE_2930 and ECSE_2931 and ECSE_2932
   Rhea 29816, 29817; MetaNetX MNXR103210

239. L-proline reversible transport via proton symport (periplasm) (PROt2rpp)
   H+ [periplasm] + L-Proline [periplasm] <-> H+ [cytosol] + L-Proline [cytosol]
   Genes: ECSE_4409
   Rhea 28963, 28964; MetaNetX MNXR103211

240. Putrescine transport via ABC system (periplasm) (PTRCabcpp), EC 3.6.3.31
   ATP [cytosol] + H2O [cytosol] + Putrescine [periplasm] -> ADP [cytosol] + H+ [cytosol] + Phosphate [cytosol] + Putrescine [cytosol]
   Genes: (ECSE_0912 and ECSE_0913 and ECSE_0914 and ECSE_0915) or (ECSE_1192 and ECSE_1191 and ECSE_1190 and ECSE_1189) or (ECSE_1522 and ECSE_1523 and ECSE_1524 and ECSE_1525)
   Rhea 29998, 29996; MetaNetX MNXR103338

241. Putrescine/ornithine antiporter (periplasm) (PTRCORNt7pp)
   Ornithine [cytosol] + Putrescine [periplasm] <-> Ornithine [periplasm] + Putrescine [cytosol]
   Genes: ECSE_0751
   Rhea 28828, 28830; MetaNetX MNXR103336

242. Arginine/ornithine antiporter (periplasm) (ARGORNt7pp)
   L-Arginine [periplasm] + Ornithine [cytosol] <-> L-Arginine [cytosol] + Ornithine [periplasm]
   Genes: ECSE_1726
   Rhea 34994, 34993; MetaNetX MNXR95946

243. Arginine/agmatine antiport (periplasm) (ARGAGMt7pp)
   Agmatine [cytosol] + L-Arginine [periplasm] <-> Agmatine [periplasm] + L-Arginine [cytosol]
   Genes: ECSE_4413
   Rhea 29654, 29653; MetaNetX MNXR95938

244. L-arginine transport out via proton antiport (cytoplasm to periplasm) (ARGt3pp)
   L-Arginine [cytosol] + H+ [periplasm] -> L-Arginine [periplasm] + H+ [cytosol]
   Genes: ECSE_3185
   MetaNetX MNXR95954

245. L-arginine transport via ABC system (periplasm) (ARGabcpp), EC 3.6.3.21
   L-Arginine [periplasm] + ATP [cytosol] + H2O [cytosol] -> ADP [cytosol] + L-Arginine [cytosol] + H+ [cytosol] + Phosphate [cytosol]
   Genes: (ECSE_2619 and ECSE_2616 and ECSE_2615 and ECSE_2617) or (ECSE_0921 and ECSE_0918 and ECSE_0919 and ECSE_0922 and ECSE_0920)
   Rhea 29880, 29882; MetaNetX MNXR95952

246. Ornithine transport via ABC system (periplasm) (ORNabcpp), EC 3.6.3.21
   ATP [cytosol] + H2O [cytosol] + Ornithine [periplasm] -> ADP [cytosol] + H+ [cytosol] + Ornithine [cytosol] + Phosphate [cytosol]
   Genes: ECSE_2619 and ECSE_2616 and ECSE_2615 and ECSE_2617
   Rhea 29883, 29885; MetaNetX MNXR102222

247. Na+/Proline-L symporter (periplasm) (PROt4pp)
   Sodium [periplasm] + L-Proline [periplasm] -> Sodium [cytosol] + L-Proline [cytosol]
   Genes: ECSE_1078
   Rhea 28968, 28969; MetaNetX MNXR103197

248. Putrescine transport in via proton symport (PTRCt2pp)
   H+ [periplasm] + Putrescine [periplasm] -> H+ [cytosol] + Putrescine [cytosol]
   Genes: ECSE_1348 or ECSE_0751
   Rhea 28891, 28892; MetaNetX MNXR103340

249. Psicoselysine transport via proton symport (periplasm) (PSCLYSt2pp)
   H+ [periplasm] + Psicoselysine [periplasm] -> H+ [cytosol] + Psicoselysine [cytosol]
   Genes: ECSE_3632
   MetaNetX MNXR103227

250. Pyridoxamine import (PYDAMtpp)
   Pyridoxamine [periplasm] -> Pyridoxamine [cytosol]
   Rhea 28468, 28467; MetaNetX MNXR103358

251. Pyridoxine import (PYDXNtpp)
   Pyridoxine [periplasm] -> Pyridoxine [cytosol]
   Rhea 28472, 28470; MetaNetX MNXR103364

252. Pyridoxal import (PYDXtpp)
   Pyridoxal [periplasm] -> Pyridoxal [cytosol]
   Rhea 28462, 28465; MetaNetX MNXR103370

253. D-ribose transport via ABC system (periplasm) (RIBabcpp), EC 3.6.3.17
   ATP [cytosol] + H2O [cytosol] + D-Ribose [periplasm] -> ADP [cytosol] + H+ [cytosol] + Phosphate [cytosol] + D-Ribose [cytosol]
   Genes: (ECSE_4536 and ECSE_4533 and ECSE_4534 and ECSE_4535) or (ECSE_4039 and ECSE_4041 and ECSE_4040 and ECSE_4038) or (ECSE_4385 and ECSE_4386 and ECSE_4384)
   Rhea 29904, 29905; MetaNetX MNXR104034

254. Quinate transport (periplasm) (QUIN2tpp)
   Quinate [periplasm] <-> Quinate [cytosol]
   Rhea 35197, 35195; MetaNetX MNXR103397

255. L-rhamnose transport via proton symport (periplasm) (RMNtpp)
   H+ [periplasm] + L-Rhamnose [periplasm] -> H+ [cytosol] + L-Rhamnose [cytosol]
   Genes: ECSE_4196
   Rhea 29949, 29950; MetaNetX MNXR104041

256. D-sorbitol transport via PEP:Pyr PTS (periplasm) (SBTptspp)
   Phosphoenolpyruvate [cytosol] + D-Sorbitol [periplasm] -> Pyruvate [cytosol] + D-Sorbitol 6-phosphate [cytosol]
   Genes: ECSE_2706 and ECSE_2707 and ECSE_2950 and ECSE_2952 and ECSE_2951
   MetaNetX MNXR104290

257. Sucrose transport via PEP:Pyr  (periplasm) (SUCptspp)
   Phosphoenolpyruvate [cytosol] + Sucrose [periplasm] -> Pyruvate [cytosol] + Sucrose 6-phosphate [cytosol]
   Genes: ECSE_2708 and ECSE_2719 and ECSE_2706 and ECSE_2707
   MetaNetX MNXR104643

258. Sulfoacetate transport via ABC system (periplasm) (SULFACabcpp)
   ATP [cytosol] + H2O [cytosol] + Sulfoacetate [periplasm] -> ADP [cytosol] + H+ [cytosol] + Phosphate [cytosol] + Sulfoacetate [cytosol]
   Genes: ECSE_0997 and ECSE_0994 and ECSE_0995
   MetaNetX MNXR104645

259. L-serine reversible transport via proton symport (periplasm) (SERt2rpp)
   H+ [periplasm] + L-Serine [periplasm] <-> H+ [cytosol] + L-Serine [cytosol]
   Genes: ECSE_3056 or ECSE_3400
   Rhea 28888, 28887; MetaNetX MNXR104352

260. L-serine via sodium symport (periplasm) (SERt4pp)
   Sodium [periplasm] + L-Serine [periplasm] -> Sodium [cytosol] + L-Serine [cytosol]
   Genes: ECSE_3370
   Rhea 29576, 29577; MetaNetX MNXR104346

261. D-tartrate transport via proton symport (3 H) (periplasm) (TARTt2_3pp)
   3 H+ [periplasm] + D-tartrate [periplasm] -> 3 H+ [cytosol] + D-tartrate [cytosol]
   Genes: ECSE_4421
   MetaNetX MNXR104725

262. Taurine transport via ABC system (periplasm) (TAURabcpp), EC 3.6.3.36
   ATP [cytosol] + H2O [cytosol] + Taurine [periplasm] -> ADP [cytosol] + H+ [cytosol] + Phosphate [cytosol] + Taurine [cytosol]
   Genes: ECSE_0387 and ECSE_0388 and ECSE_0389
   Rhea 14614, 14615; MetaNetX MNXR104732

263. Shikimate transport in via proton symport (periplasm) (SKMt2pp)
   H+ [periplasm] + Shikimate [periplasm] -> H+ [cytosol] + Shikimate [cytosol]
   Genes: ECSE_2267
   Rhea 28973, 28972; MetaNetX MNXR104393

264. Thiol:disulfide reductase (DsbC) (TDSR1)
   Protein disulfide isomerase II (oxidized) [periplasm] + Fused thiol:disulfide interchange protein (reduced) [cytosol] -> Protein disulfide isomerase II (reduced) [periplasm] + Fused thiol:disulfide interchange protein (oxidized) [cytosol]
   Genes: ECSE_3156 and ECSE_4435
   MetaNetX MNXR104764

265. Thiol:disulfide reductase (DsbG) (TDSR2)
   Fused thiol:disulfide interchange protein (reduced) [cytosol] + Periplasmic disulfide isomerase/thiol-disulphide oxidase (oxidized) [periplasm] -> Fused thiol:disulfide interchange protein (oxidized) [cytosol] + Periplasmic disulfide isomerase/thiol-disulphide oxidase (reduced) [periplasm]
   Genes: ECSE_4435 and ECSE_0672
   MetaNetX MNXR104765

266. Thymidine transport in via proton symport (periplasm) (THMDt2pp_copy1)
   H+ [periplasm] + Thymidine [periplasm] -> H+ [cytosol] + Thymidine [cytosol]
   Genes: ECSE_2689 or ECSE_3233
   Rhea 29957, 29958; MetaNetX MNXR104818

267. Thymidine transport in via proton symport (periplasm) (THMDt2pp_copy2)
   H+ [periplasm] + Thymidine [periplasm] <-> H+ [cytosol] + Thymidine [cytosol]
   Genes: ECSE_2696
   Rhea 29957, 29958; MetaNetX MNXR104818

268. Thiamine transport via ABC system (periplasm) (THMabcpp)
   ATP [cytosol] + H2O [cytosol] + Thiamin [periplasm] -> ADP [cytosol] + H+ [cytosol] + Phosphate [cytosol] + Thiamin [cytosol]
   Genes: ECSE_0068 and ECSE_0067 and ECSE_0066
   MetaNetX MNXR138862

269. Uracil transport in via proton symport (periplasm) (URAt2pp_copy1)
   H+ [periplasm] + Uracil [periplasm] -> H+ [cytosol] + Uracil [cytosol]
   Genes: ECSE_2783
   Rhea 29242, 29239; MetaNetX MNXR105148

270. Uracil transport in via proton symport (periplasm) (URAt2pp_copy2)
   H+ [periplasm] + Uracil [periplasm] <-> H+ [cytosol] + Uracil [cytosol]
   Genes: ECSE_1068
   Rhea 29242, 29239; MetaNetX MNXR105148

271. Thymine transport out via proton antiport (periplasm) (THYMt3pp)
   H+ [periplasm] + Thymine [cytosol] -> H+ [cytosol] + Thymine [periplasm]
   MetaNetX MNXR104854

272. L-tyrosine reversible transport via proton symport (periplasm) (TYRt2rpp)
   H+ [periplasm] + L-Tyrosine [periplasm] <-> H+ [cytosol] + L-Tyrosine [cytosol]
   Genes: ECSE_1561 or ECSE_2140 or ECSE_0112 or ECSE_0640
   Rhea 28876, 28875; MetaNetX MNXR105003

273. Urea transport via facilitate diffusion (periplasm) (UREAtpp)
   Urea [periplasm] <-> Urea [cytosol]
   Genes: ECSE_4216
   Rhea 32802, 32799; MetaNetX MNXR105156

274. Uridine transport in via proton symport (periplasm) (URIt2pp_copy1)
   H+ [periplasm] + Uridine [periplasm] -> H+ [cytosol] + Uridine [cytosol]
   Genes: ECSE_2689 or ECSE_3233
   Rhea 29953, 29954; MetaNetX MNXR105166

275. Uridine transport in via proton symport (periplasm) (URIt2pp_copy2)
   H+ [periplasm] + Uridine [periplasm] <-> H+ [cytosol] + Uridine [cytosol]
   Genes: ECSE_2696
   Rhea 29953, 29954; MetaNetX MNXR105166

276. L-valine transport via ABC system (periplasm) (VALabcpp)
   ATP [cytosol] + H2O [cytosol] + L-Valine [periplasm] -> ADP [cytosol] + H+ [cytosol] + Phosphate [cytosol] + L-Valine [cytosol]
   Genes: ECSE_3720 and ECSE_3721 and ECSE_3723 and ECSE_3728 and ECSE_3722
   Rhea 29805, 29803; MetaNetX MNXR105187

277. L-valine reversible transport via proton symport (periplasm) (VALt2rpp)
   H+ [periplasm] + L-Valine [periplasm] <-> H+ [cytosol] + L-Valine [cytosol]
   Genes: ECSE_0422 or (ECSE_2936 and ECSE_2935)
   MetaNetX MNXR105188

278. Xanthine transport in via proton symport (periplasm) (XANt2pp)
   H+ [periplasm] + Xanthine [periplasm] -> H+ [cytosol] + Xanthine [cytosol]
   Genes: ECSE_3937 or ECSE_3146
   Rhea 29663, 29665; MetaNetX MNXR105227

279. Xanthine reversible transport (periplasm) (XANtpp)
   Xanthine [periplasm] <-> Xanthine [cytosol]
   MetaNetX MNXR105226

280. Xanthosine transport via proton symport (periplasm) (XTSNt2rpp)
   H+ [periplasm] + Xanthosine [periplasm] <-> H+ [cytosol] + Xanthosine [cytosol]
   Genes: ECSE_2696
   Rhea 28940, 28942; MetaNetX MNXR105246

281. L-xylulose transport in via proton symport (periplasm) (XYLUt2pp)
   H+ [periplasm] + L-Xylulose [periplasm] -> H+ [cytosol] + L-Xylulose [cytosol]
   Genes: ECSE_3853 and ECSE_3854 and ECSE_3855
   MetaNetX MNXR138930

282. D-xylose transport via ABC system (periplasm) (XYLabcpp)
   ATP [cytosol] + H2O [cytosol] + D-Xylose [periplasm] -> ADP [cytosol] + H+ [cytosol] + Phosphate [cytosol] + D-Xylose [cytosol]
   Genes: ECSE_3841 and ECSE_3842 and ECSE_3843
   Rhea 29902, 29900; MetaNetX MNXR105268

283. D-xylose transport in via proton symport (periplasm) (XYLt2pp)
   H+ [periplasm] + D-Xylose [periplasm] -> H+ [cytosol] + D-Xylose [cytosol]
   Genes: ECSE_4322
   Rhea 28959, 28960; MetaNetX MNXR105271

284. Hexanoate transport via proton symport, reversible (periplasm) (HEXt2rpp)
   H+ [periplasm] + Hexanoate (n-C6:0) [periplasm] <-> H+ [cytosol] + Hexanoate (n-C6:0) [cytosol]
   MetaNetX MNXR100622

285. Trehalose transport via PEP:Pyr PTS (periplasm) (TREptspp), EC 2.7.1.69
   Phosphoenolpyruvate [cytosol] + Trehalose [periplasm] -> Pyruvate [cytosol] + Alpha,alpha'-Trehalose 6-phosphate [cytosol]
   Genes: ECSE_2708 and ECSE_2706 and ECSE_2707 and ECSE_4545
   MetaNetX MNXR104931

286. L-tryptophan reversible transport via proton symport (periplasm) (TRPt2rpp)
   H+ [periplasm] + L-Tryptophan [periplasm] <-> H+ [cytosol] + L-Tryptophan [cytosol]
   Genes: ECSE_3447 or ECSE_3995 or ECSE_1561 or ECSE_0112
   Rhea 28882, 28881; MetaNetX MNXR104950

287. 1-deoxy-d-xyluose transport (DXYLUDtpp)
   1-deoxy-D-xylulose [periplasm] + H+ [periplasm] -> 1-deoxy-D-xylulose [cytosol] + H+ [cytosol]
   MetaNetX MNXR97834

288. 4-hydroxy-L-threonine transport (4HTHRtrpp)
   4-Hydroxy-L-threonine [periplasm] + H+ [periplasm] <-> 4-Hydroxy-L-threonine [cytosol] + H+ [cytosol]
   Genes: ECSE_3400
   MetaNetX MNXR95026

289. N-Acetyl-D-galactosamine transport via PEP:Pyr PTS  (periplasm) (ACGALptspp)
   N-Acetyl-D-galactosamine [periplasm] + Phosphoenolpyruvate [cytosol] -> N Acetyl D galactosamine 6 phosphate [cytosol] + Pyruvate [cytosol]
   Genes: ECSE_3417 and ECSE_3418 and ECSE_3419 and ECSE_3420 and ECSE_3421
   MetaNetX MNXR95243

290. L-arabinose transport via ABC system (periplasm) (ARBabcpp), EC 3.6.3.17
   L-Arabinose [periplasm] + ATP [cytosol] + H2O [cytosol] -> ADP [cytosol] + L-Arabinose [cytosol] + H+ [cytosol] + Phosphate [cytosol]
   Genes: ECSE_2133 and ECSE_2132 and ECSE_2131
   MetaNetX MNXR95935

291. L-arabinose transport via proton symport (periplasm) (ARBt2rpp)
   L-Arabinose [periplasm] + H+ [periplasm] <-> L-Arabinose [cytosol] + H+ [cytosol]
   Genes: ECSE_3098
   MetaNetX MNXR95936

292. L-arabinose transport via proton antiport (periplasm) (ARBt3ipp)
   L-Arabinose [cytosol] + H+ [periplasm] -> L-Arabinose [periplasm] + H+ [cytosol]
   Genes: ECSE_1618
   MetaNetX MNXR95937

293. Citrate transport out via proton antiport (periplasm) (CITt3pp)
   Citrate [cytosol] + H+ [periplasm] -> Citrate [periplasm] + H+ [cytosol]
   MetaNetX MNXR96747

294. Citrate transport via succinate antiport (periplasm) (CITt7pp)
   Citrate [periplasm] + Succinate [cytosol] -> Citrate [cytosol] + Succinate [periplasm]
   Genes: ECSE_0680
   Rhea 28837, 28836; MetaNetX MNXR96752

295. Succinate transport via proton symport (2 H) (periplasm) (SUCCt2_2pp)
   2 H+ [periplasm] + Succinate [periplasm] -> 2 H+ [cytosol] + Succinate [cytosol]
   Genes: ECSE_3797
   Rhea 29305, 29306; MetaNetX MNXR104620

296. Succinate:aspartate antiporter (periplasm) (SUCASPtpp)
   L-Aspartate [periplasm] + Succinate [cytosol] -> L-Aspartate [cytosol] + Succinate [periplasm]
   Genes: ECSE_4437 or ECSE_4421 or ECSE_0689
   Rhea 29343, 29345; MetaNetX MNXR104611 Closed in the default model.

297. Succintate transport via proton symport (3 H) (periplasm) (SUCCt2_3pp)
   3 H+ [periplasm] + Succinate [periplasm] -> 3 H+ [cytosol] + Succinate [cytosol]
   Genes: ECSE_4421 or ECSE_4437
   MetaNetX MNXR104621

298. Succinate transport out via proton antiport (periplasm) (SUCCt3pp)
   H+ [periplasm] + Succinate [cytosol] -> H+ [cytosol] + Succinate [periplasm]
   MetaNetX MNXR104623

299. Tartrate/succinate antiporter (periplasm) (TARTRt7pp)
   Succinate [cytosol] + L-tartrate [periplasm] <-> Succinate [periplasm] + L-tartrate [cytosol]
   Genes: ECSE_3344
   Rhea 29259, 29260; MetaNetX MNXR104723

300. Succinate:fumarate antiporter (periplasm) (SUCFUMtpp)
   Fumarate [periplasm] + Succinate [cytosol] -> Fumarate [cytosol] + Succinate [periplasm]
   Genes: ECSE_4421 or ECSE_0689 or ECSE_4437
   Rhea 29326, 29324; MetaNetX MNXR104633 Closed in the default model.

301. Succinate:malate antiporter (periplasm) (SUCMALtpp)
   L-Malate [periplasm] + Succinate [cytosol] -> L-Malate [cytosol] + Succinate [periplasm]
   Genes: ECSE_4437 or ECSE_4421 or ECSE_0689
   Rhea 29329, 29327; MetaNetX MNXR97456 Closed in the default model.

302. L-malate transport out via proton antiport (periplasm) (MALt3pp)
   H+ [periplasm] + L-Malate [cytosol] -> H+ [cytosol] + L-Malate [periplasm]
   MetaNetX MNXR101373

303. Malate transport via proton symport (2 H) (periplasm) (MALt2_2pp)
   2 H+ [periplasm] + L-Malate [periplasm] -> 2 H+ [cytosol] + L-Malate [cytosol]
   Genes: ECSE_3797
   Rhea 29341, 29340; MetaNetX MNXR101370

304. Malate transport via proton symport (3 H) (periplasm) (MALt2_3pp)
   3 H+ [periplasm] + L-Malate [periplasm] -> 3 H+ [cytosol] + L-Malate [cytosol]
   Genes: ECSE_4421 or ECSE_4437
   MetaNetX MNXR101371

305. Succinate:D-tartrate antiporter (periplasm) (SUCTARTtpp)
   Succinate [cytosol] + D-tartrate [periplasm] -> Succinate [periplasm] + D-tartrate [cytosol]
   Genes: ECSE_4421
   Rhea 34763, 34764; MetaNetX MNXR104642 Closed in the default model.

306. Lysine/Cadaverine antiporter (periplasm) (CADVtpp)
   1,5-Diaminopentane [cytosol] + H+ [periplasm] + L-Lysine [periplasm] -> 1,5-Diaminopentane [periplasm] + H+ [cytosol] + L-Lysine [cytosol]
   Genes: ECSE_4432
   MetaNetX MNXR96445

307. L-lysine transport out via proton antiport (cytoplasm to periplasm) (LYSt3pp)
   H+ [periplasm] + L-Lysine [cytosol] -> H+ [cytosol] + L-Lysine [periplasm]
   Genes: ECSE_3185
   MetaNetX MNXR101267

308. L-lysine transport via ABC system (periplasm) (LYSabcpp), EC 3.6.3.21
   ATP [cytosol] + H2O [cytosol] + L-Lysine [periplasm] -> ADP [cytosol] + H+ [cytosol] + L-Lysine [cytosol] + Phosphate [cytosol]
   Genes: ECSE_2619 and ECSE_2616 and ECSE_2615 and ECSE_2617
   Rhea 29887, 29888; MetaNetX MNXR101265

309. L-lysine transport in via proton symport (periplasm) (LYSt2pp)
   H+ [periplasm] + L-Lysine [periplasm] -> H+ [cytosol] + L-Lysine [cytosol]
   Genes: ECSE_2424
   Rhea 28913, 28914; MetaNetX MNXR101266

310. D-carnitine transport via ABC system (periplasm) (CRNDabcpp)
   ATP [cytosol] + D-Carnitine [periplasm] + H2O [cytosol] -> ADP [cytosol] + D-Carnitine [cytosol] + H+ [cytosol] + Phosphate [cytosol]
   Genes: ECSE_2930 and ECSE_2931 and ECSE_2932
   MetaNetX MNXR96902

311. D-carnitine outward transport (H+ antiport) (CRNDt2rpp)
   D-Carnitine [periplasm] + H+ [periplasm] <-> D-Carnitine [cytosol] + H+ [cytosol]
   Genes: ECSE_4409
   MetaNetX MNXR96903

312. L-carnitine/D-carnitine antiporter (periplasm) (CRNt8pp)
   D-Carnitine [cytosol] + L-Carnitine [periplasm] -> D-Carnitine [periplasm] + L-Carnitine [cytosol]
   Genes: ECSE_0041
   MetaNetX MNXR96909

313. L-cysteine export via ABC system (cytoplasm to periplasm) (CYSabc2pp), EC 3.6.3.21
   ATP [cytosol] + L-Cysteine [cytosol] + H2O [cytosol] -> ADP [cytosol] + L-Cysteine [periplasm] + H+ [cytosol] + Phosphate [cytosol]
   Genes: ECSE_0944 and ECSE_0945
   Rhea 32796, 32797; MetaNetX MNXR97026

314. L-cysteine uptake via ABC system (periplasm) (CYSabcpp), EC 3.6.3.21
   ATP [cytosol] + L-Cysteine [periplasm] + H2O [cytosol] -> ADP [cytosol] + L-Cysteine [cytosol] + H+ [cytosol] + Phosphate [cytosol]
   Rhea 32798, 32796; MetaNetX MNXR97025

315. L-cysteine export via facilitated transport (CYStpp)
   L-Cysteine [cytosol] -> L-Cysteine [periplasm]
   Genes: ECSE_2867 or ECSE_1629
   Rhea 29655, 29656; MetaNetX MNXR97029

316. Formate transport via proton symport (uptake only, periplasm) (FORt2pp)
   Formate [periplasm] + H+ [periplasm] -> Formate [cytosol] + H+ [cytosol]
   Genes: ECSE_0963 or ECSE_2777
   MetaNetX MNXR99621

317. Formate transport via diffusion (cytoplasm to periplasm) (FORtppi)
   Formate [cytosol] -> Formate [periplasm]
   Genes: ECSE_0963 or ECSE_2777
   Rhea 29681, 29680; MetaNetX MNXR99620

318. Glutathione export via ABC system (cytoplasm to periplasm) (GTHRDabc2pp)
   ATP [cytosol] + Reduced glutathione [cytosol] + H2O [cytosol] -> ADP [cytosol] + Reduced glutathione [periplasm] + H+ [cytosol] + Phosphate [cytosol]
   Genes: ECSE_0944 and ECSE_0945
   Rhea 29788, 29791; MetaNetX MNXR100447

319. Reduced glutathione via ABC system (periplasm) (GTHRDabcpp)
   ATP [cytosol] + Reduced glutathione [periplasm] + H2O [cytosol] -> ADP [cytosol] + Reduced glutathione [cytosol] + H+ [cytosol] + Phosphate [cytosol]
   Genes: ECSE_0887 and ECSE_0888 and ECSE_0889 and ECSE_0890
   Rhea 29788, 29787; MetaNetX MNXR100448

320. Lactose transport via proton aniport (periplasm) (LCTSt3ipp)
   H+ [periplasm] + Lactose [cytosol] -> H+ [cytosol] + Lactose [periplasm]
   Genes: ECSE_2439 or ECSE_0070 or ECSE_1618
   Rhea 28864, 28866; MetaNetX MNXR101026

321. Lactose transport via proton symport (periplasm) (LCTStpp)
   H+ [periplasm] + Lactose [periplasm] <-> H+ [cytosol] + Lactose [cytosol]
   Genes: ECSE_0368
   Rhea 28869, 28868; MetaNetX MNXR101025

322. Melibiose transport in via symport (periplasm) (MELIBt2pp)
   H+ [periplasm] + Melibiose [periplasm] -> H+ [cytosol] + Melibiose [cytosol]
   Genes: ECSE_4418
   MetaNetX MNXR138587

323. Melibiose transport in via antiport (periplasm) (MELIBt3ipp)
   H+ [periplasm] + Melibiose [cytosol] -> H+ [cytosol] + Melibiose [periplasm]
   Genes: ECSE_1618
   MetaNetX MNXR138588

324. Spermidine transport via ABC system (periplasm) (SPMDabcpp), EC 3.6.3.31
   ATP [cytosol] + H2O [cytosol] + Spermidine [periplasm] -> ADP [cytosol] + H+ [cytosol] + Phosphate [cytosol] + Spermidine [cytosol]
   Genes: (ECSE_1192 and ECSE_1191 and ECSE_1190 and ECSE_1189) or (ECSE_1522 and ECSE_1523 and ECSE_1524 and ECSE_1525)
   Rhea 30000, 29999; MetaNetX MNXR104494

325. Spermidine transport out via proton antiport (periplasm) (SPMDt3pp)
   H+ [periplasm] + Spermidine [cytosol] -> H+ [cytosol] + Spermidine [periplasm]
   Genes: ECSE_1720 and ECSE_1721
   Rhea 28737, 28738; MetaNetX MNXR104497

326. L-threonine transport via ABC system (periplasm) (THRabcpp)
   ATP [cytosol] + H2O [cytosol] + L-Threonine [periplasm] -> ADP [cytosol] + H+ [cytosol] + Phosphate [cytosol] + L-Threonine [cytosol]
   Genes: ECSE_3720 and ECSE_3721 and ECSE_3723 and ECSE_3728 and ECSE_3722
   MetaNetX MNXR104849

327. L-threonine efflux transport via proton antiport (periplasm) (THRt2pp)
   H+ [periplasm] + L-Threonine [cytosol] -> H+ [cytosol] + L-Threonine [periplasm]
   Genes: ECSE_0869 or ECSE_4111
   Rhea 28997, 28998; MetaNetX MNXR104851

328. L-threonine reversible transport via proton symport (periplasm) (THRt2rpp)
   H+ [periplasm] + L-Threonine [periplasm] <-> H+ [cytosol] + L-Threonine [cytosol]
   Genes: ECSE_3400
   Rhea 28886, 28885; MetaNetX MNXR104850

329. L-threonine  via sodium symport (periplasm) (THRt4pp)
   Sodium [periplasm] + L-Threonine [periplasm] -> Sodium [cytosol] + L-Threonine [cytosol]
   Genes: ECSE_3370
   MetaNetX MNXR104842

330. D-arabinose transport via proton symport (periplasm) (DARBt2rpp)
   D Arabinose [periplasm] + H+ [periplasm] <-> D Arabinose [cytosol] + H+ [cytosol]
   Genes: ECSE_3098
   MetaNetX MNXR97148

331. D-arabinose transport via proton antiport (periplasm) (DARBt3ipp)
   D Arabinose [cytosol] + H+ [periplasm] -> D Arabinose [periplasm] + H+ [cytosol]
   Genes: ECSE_1618
   MetaNetX MNXR97149

332. D-arabinose transport via ABC system (periplasm) (DARBabcpp)
   D Arabinose [periplasm] + ATP [cytosol] + H2O [cytosol] -> ADP [cytosol] + D Arabinose [cytosol] + H+ [cytosol] + Phosphate [cytosol]
   Genes: ECSE_2133 and ECSE_2132 and ECSE_2131
   MetaNetX MNXR95934